# Gata1 (GATA binding protein 1)

Organism: Mus musculus
Source: PhosphoSitePlus regulatory sites

Modified sites with a known effect (14):
- S26 phosphorylation: VDSALVSsPSDSTGF | function: activity, induced; protein degradation; acetylation; molecular association, regulation; ubiquitination; phosphorylation | process: cell differentiation, inhibited; apoptosis, inhibited; transcription, induced | protein binding: LMO2 (induced) | other binding: DNA (induced) | PMID 15167914; 15967790; 16858405; 23717580
- S49 phosphorylation: DAASSSTsPNAATAA | function: protein degradation; acetylation; ubiquitination; phosphorylation | other binding: DNA (induced) | note: Phosphorylation and acetylation cause the degradation of acetylated GATA-1;  DNA binding is required for MAPK-dependent phosphorylation | PMID 16858405
- S72 phosphorylation: EAEAYRHsPVFQVYP | function: protein degradation; acetylation; ubiquitination; phosphorylation | other binding: DNA (induced) | note: Phosphorylation and acetylation cause the degradation of acetylated GATA-1;  DNA binding is required for MAPK-dependent phosphorylation | PMID 16858405
- K137 sumoylation: NTFLDTLkTERLSPD | process: transcription, inhibited | note: inhibition of GATA-1 transcription is specific | PMID 15173587
- S142 phosphorylation: TLKTERLsPDLLTLG | function: protein degradation; acetylation; ubiquitination; phosphorylation | other binding: DNA (induced) | note: Phosphorylation and acetylation cause the degradation of acetylated GATA-1;  DNA binding is required for MAPK-dependent phosphorylation | PMID 16858405
- S178 phosphorylation: PFFSPTGsPLSSAAY | function: protein degradation; acetylation; molecular association, regulation; ubiquitination; phosphorylation | protein binding: LMO2 (induced) | other binding: DNA (induced) | note: Phosphorylation and acetylation cause the degradation of acetylated GATA-1;  DNA binding is required for MAPK-dependent phosphorylation | PMID 15167914; 16858405
- S187 phosphorylation: LSSAAYSsPKFHGSL | function: protein degradation; acetylation; ubiquitination; phosphorylation | other binding: DNA (induced) | note: Phosphorylation and acetylation cause the degradation of acetylated GATA-1;  DNA binding is required for MAPK-dependent phosphorylation | PMID 16858405
- K245 acetylation: NRPLIRPkKRMIVSK | function: protein degradation; acetylation; ubiquitination; phosphorylation | other binding: DNA (induced) | note: Phosphorylation and acetylation cause the degradation of acetylated GATA-1; acetylation of GATA-1 causes ubiquitination;  DNA binding is required for MAPK-dependent phosphorylation | PMID 16858405
- K246 acetylation: RPLIRPKkRMIVSKR | function: protein degradation; acetylation; ubiquitination; phosphorylation | process: cell differentiation, induced | other binding: DNA (induced) | PMID 10207073; 16858405
- K252 acetylation: KKRMIVSkRAGTQCT | function: protein degradation; acetylation; ubiquitination; phosphorylation | other binding: DNA (induced) | note: Phosphorylation and acetylation cause the degradation of acetylated GATA-1; acetylation of GATA-1 causes ubiquitination;  DNA binding is required for MAPK-dependent phosphorylation | PMID 16858405
- K308 acetylation: GIQTRNRkASGKGKK | function: protein degradation; acetylation; ubiquitination; phosphorylation | other binding: DNA (induced) | note: Phosphorylation and acetylation cause the degradation of acetylated GATA-1; acetylation of GATA-1 causes ubiquitination;  DNA binding is required for MAPK-dependent phosphorylation | PMID 16858405
- S310 phosphorylation: QTRNRKAsGKGKKKR | function: protein degradation; acetylation; ubiquitination; phosphorylation | process: cell differentiation, altered; transcription, induced | other binding: DNA (induced) | note: Phosphorylation and acetylation cause the degradation of acetylated GATA-1; S310A acts like a dominant negative mutation on EpoR-induced differentiation.;  DNA binding is required for MAPK-dependent phosphorylation | PMID 16204311; 16858405
- K312 acetylation: RNRKASGkGKKKRGS | function: protein degradation; acetylation; ubiquitination; phosphorylation | process: cell differentiation, induced | other binding: DNA (induced) | PMID 10207073; 16858405
- K316 acetylation: ASGKGKKkRGSNLAG | function: protein degradation; acetylation; ubiquitination; phosphorylation | other binding: DNA (induced) | note: Phosphorylation and acetylation cause the degradation of acetylated GATA-1; acetylation of GATA-1 causes ubiquitination;  DNA binding is required for MAPK-dependent phosphorylation | PMID 16858405

Protein type: DNA-binding; Transcription factor
UniProt: P17679
